Proposed signalling mechanism for the effects of kaempferol on LPS-induced neuroinflammation in BV2 cells
Kaempferol acts through mitogen-activated protein kinases and protein kinase B/AKT to elicit protection in a model of neuroinflammation in BV2 microglial cells. SE Park, et al. Br J Pharmacol. 2011 Oct;164(3):1008-1025. PMC3195922, Figure 14

Proposed signalling mechanism for the effects of kaempferol on LPS-induced neuroinflammation in BV2 cells. Activation of toll-like receptor-4 (TLR4) with LPS leads to activation of IKK complex, and MAPKs and AKT pathways. The IKK complex phosphorylates IκB, which leads to the degradation of IκBα and the subsequent nuclear translocation of NF-κB. Similarly, p38 MAPK and JNK phosphorylate and activate AP-1. Phosphorylation of AKT also leads to activation of NF-κB. Activation of NF-κB and AP-1 results in the expression and production of pro-inflammatory mediators. Kaempferol disrupts the neurotoxic pathway and protects against LPS-induced toxicity through inhibition of NF-κB, MAPKs and AKT signalling. IKK, inhibitor of nuclear factor-κB (IκB)-kinase; Kae, kaempferol.
